Enzyme: type 2 galactoside alpha-(1,2)-fucosyltransferase
EC 2.4.1.344
Class: Transferases > Glycosyltransferases > Hexosyltransferases
Systematic name: GDP-beta-L-fucose:beta-D-galactosyl-(1->4)-N-acetyl-beta-D-glucosaminyl-R alpha-(1,2)-L-fucosyltransferase (configuration-inverting)
Also called: blood group H alpha-2-fucosyltransferase (ambiguous); guanosine diphosphofucose-galactoside 2-L-fucosyltransferase (ambiguous); alpha-(1->2)-L-fucosyltransferase (ambiguous); alpha-2-fucosyltransferase (ambiguous); alpha-2-L-fucosyltransferase (ambiguous); blood-group substance H-dependent fucosyltransferase (ambiguous); guanosine diphosphofucose-glycoprotein 2-alpha-fucosyltransferase (ambiguous); guanosine diphosphofucose-lactose fucosyltransferase; GDP fucose-lactose fucosyltransferase; guanosine diphospho-L-fucose-lactose fucosyltransferase; guanosine diphosphofucose-beta-D-galactosyl-alpha-2-L-fucosyltransferase (ambiguous); guanosine diphosphofucose-galactosylacetylglucosaminylgalactosylglucosylceramide alpha-L-fucosyltransferase (ambiguous); guanosine diphosphofucose-glycoprotein 2-alpha-L-fucosyltransferase (ambiguous); H-gene-encoded beta-galactoside alpha(1->2)fucosyltransferase; beta-galactoside alpha(1->2)fucosyltransferase (ambiguous); GDP-L-fucose:lactose fucosyltransferase; GDP-beta-L-fucose:beta-D-galactosyl-R 2-alpha-L-fucosyltransferase (ambiguous); FUT1 (gene name); FUT2 (gene name)

## Reaction
* GDP-beta-L-fucose + beta-D-galactosyl-(1->4)-N-acetyl-beta-D-glucosaminyl-R = GDP + alpha-L-fucosyl-(1->2)-beta-D-galactosyl-(1->4)-N-acetyl-beta-D-glucosaminyl-R

## Reactions in KEGG
* GDP-L-fucose + beta-D-Galactosyl-(1->4)-N-acetyl-beta-D-glucosaminyl-R <=> GDP + alpha-L-Fucosyl-(1->2)-beta-D-galactosyl-(1->4)-N-acetyl-beta-D-glucosaminyl-R (R11601)

## Substrates
* GDP-beta-L-fucose; beta-D-galactosyl-(1->4)-N-acetyl-beta-D-glucosaminyl-R

## Products
* GDP; alpha-L-fucosyl-(1->2)-beta-D-galactosyl-(1->4)-N-acetyl-beta-D-glucosaminyl-R

## Comment
* The enzyme acts on a glycoconjugates where R (see reaction) is a glycoprotein or glycosphingolipid. The recognized moiety of the substrate is known as a type 2 histo-blood group antigen precursor disaccharide, and the action of the enzyme produces an H type 2 antigen. Humans possess two enzymes able to catalyse this reaction, encoded by the FUT1 and FUT2 genes (also known as the H and Secretor genes, respectively), but only FUT1 is expressed in red blood cells. cf. EC 2.4.1.69, type 1 galactoside alpha-(1,2)-fucosyltransferase.

## History
* EC 2.4.1.344 created 2017

## References
* Basu S et al. Enzymatic synthesis of a blood group H-related glycosphingolipid by an alpha-fucosyltransferase from bovine spleen. J Biol Chem 250:2956-62 (1975) PMID:804484
* Grollman and A.P. GDP-L-fucose:lactose fucosyltransferase from mammary gland. Methods Enzymol 8:351-353 (1966)
* Ernst LK et al. Stable expression of blood group H determinants and GDP-L-fucose: beta-D-galactoside 2-alpha-L-fucosyltransferase in mouse cells after transfection with human DNA. J Biol Chem 264:3436-47 (1989) PMID:2464598
* Larsen RD et al. Molecular cloning, sequence, and expression of a human GDP-L-fucose:beta-D-galactoside 2-alpha-L-fucosyltransferase cDNA that can form the H blood group antigen. Proc Natl Acad Sci U S A 87:6674-8 (1990) PMID:2118655
